LEU-tRNAs (cpd27383) in ModelSEED biochemistry

formula C28H35N11O21P3R, charge -2; SMILES *OP(=O)(O)OC[C@H]1O[C@@H](n2ccc(N)nc2=O)[C@H](O)[C@@H]1OP(=O)([O-])OC[C@H]1O[C@@H](n2ccc(N)nc2=O)[C@H](O)[C@@H]1OP(=O)([O-])OC[C@H]1O[C@@H](n2cnc3c(N)ncnc32)[C@H](O)[C@@H]1O

Synonyms: TRNA(LEU); a tRNALeu

MetaCyc LEU-tRNAs

Formed in:
- 1-amino-2-phosphorylethylphosphonate + Charged-LEU-tRNAs <=> Phosphate + H+ + [1-(2-amino-4-methylpentanamido)ethenyl]phosphonate + LEU-tRNAs (rxn22313, EC 2.3.2.-)
- Charged-LEU-tRNAs + Protein-N-terminal-L-Arginine <=> LEU-tRNAs + L-leucyl-L-arginyl-Protein (rxn40583, EC 2.3.2.6)
- H+ + Charged-LEU-tRNAs + Charged-PHE-tRNAs <=> LEU-tRNAs + PHE-tRNAs + Cyclo(L-leucyl-L-phenylalanyl) (rxn42100, EC 2.3.2.20)
- Charged-LEU-tRNAs + Proteins-With-N-Terminal-Asp <=> LEU-tRNAs + N-terminal-L-leucyl-L-aspartyl-Protein (rxn43057, EC 2.3.2.29)
- 2 Charged-LEU-tRNAs <=> 2 LEU-tRNAs + Cyclo(L-leucyl-L-leucyl) (rxn45534, EC 2.3.2.22)
- Charged-LEU-tRNAs + Protein-N-terminal-L-Lysine <=> LEU-tRNAs + L-leucyl-L-lysyl-Protein (rxn46385)
- Charged-LEU-tRNAs + L-Glutamyl-Peptides <=> LEU-tRNAs + N-terminal-L-leucyl-L-glutamyl-Protein (rxn47841)
- H+ + Charged-LEU-tRNAs + [(S)-1-aminoethyl]phosphonate <=> LEU-tRNAs + hydrogen (1S)-1-[(2S)-2-amino-4-methylpentanamido]ethylphosphonate (rxn59677)
Consumed in:
- ATP + L-Leucine + LEU-tRNAs <=> PPi + AMP + H+ + Charged-LEU-tRNAs (rxn20029, EC 6.1.1.4)
- ATP + L-Leucine + LEU-tRNAs <=> PPi + AMP (rxn44809, EC 6.1.1.4)